Ligand: uroguanylin
Type: peptide

Targets:
- Guanylyl cyclase-C [GUCY2C] (agonist, binding; human)
- Guanylyl cyclase-D (agonist, binding; human)